3,4-dideoxyglucosone-3-ene
Mus musculus, Comparative Toxicogenomics Database, MeSH C504711

3,4-dideoxyglucosone-3-ene results in increased activity of protein:
- Casp3, Casp9 (PMID 16046310)

3,4-dideoxyglucosone-3-ene results in increased cleavage of protein:
- Bid (PMID 16046310)

3,4-dideoxyglucosone-3-ene affects the localization of protein:
- Cycs (PMID 16046310)

Interactions in context:
- 3,4-dideoxyglucosone-3-ene promotes the reaction [BAX protein binds to BAX protein] (PMID 16046310)
